MNXR140972: RXN66-185.c

Reaction: m-Chloro-hippuric acid + H2O = H(+) + glycine + 3-chlorobenzoate
Mass and charge balanced.

The same reaction in each source database:
- MetaCyc RXN66-185: 3-chlorobenzoate + glycine => m-chlorohippurate + H2O
- ModelSEED rxn26845 (RXN66-185.c): Glycine + 3-chlorobenzoate = H2O + m-chlorohippurate
